Organism: Homo sapiens
Source: miRTarBase
Content: experimentally tested microRNA to target interactions; genes are those of the organism named

Repressed targets with strong evidence (2):
- VAPA (VAMP associated protein A): Luciferase reporter assay, RNA-seq, qRT-PCR; PMID 31920104
- PTEN (phosphatase and tensin homolog): qRT-PCR, Western blot; PMID 26458524

Weak evidence from HITS-CLIP, PMID 19536157 (4):
- BSDC1 (BSD domain containing 1)
- CENPM (centromere protein M)
- FAM91A1 (family with sequence similarity 91 member A1)
- PALS2 (protein associated with LIN7 2, MAGUK p55 family member)

Weak evidence from HITS-CLIP, PMID 21572407 (1):
DYNC2LI1

Weak evidence from HITS-CLIP, PMID 23313552 (11):
PTPDC1, RNF38, PTGFRN, ZNF253, RNMT, TOPBP1, USP5, ZNF267, ZNF682, ADAM17, MMGT1

Weak evidence from HITS-CLIP, PMID 23824327 (21):
NDUFV3 SOD2 CRLS1 FOXR2 EN2 FNIP1 PLAG1 TNFAIP8 CELF1 S100A7A SNTG1 ZNF319 THUMPD3 TBL2 HAPLN1 RPSA2 FBN2 TLR6 ZNF550 BTLA SLC35G3

Weak evidence from HITS-CLIP, PMID 28735896 (1):
P2RY11

Weak evidence from PAR-CLIP, PMID 20371350 (12):
- ADD3 (adducin 3)
- ARL6IP1 (ARL6 interacting reticulophagy regulator 1)
- LMAN2 (lectin, mannose binding 2)
- LMNB1 (lamin B1)
- PTPN14 (protein tyrosine phosphatase non-receptor type 14)
- QSER1 (glutamine and serine rich 1)
- RPP14 (ribonuclease P/MRP subunit p14)
- SEMA6D (semaphorin 6D)
- SWAP70 (switching B cell complex subunit SWAP70)
- TPM3 (tropomyosin 3)
- WEE1 (WEE1 G2 checkpoint kinase)
- ZNF117 (zinc finger protein 117)

Weak evidence from PAR-CLIP, PMID 21572407 (12):
TNFAIP3, FUT4, ZCCHC2, SESN2, TSNAX, FAM222B, ZIK1, BRWD1, C2orf69, TRIM59, RPL7L1, ZNF273

Weak evidence from PAR-CLIP, PMID 22012620 (19):
- ACSS3 (acyl-CoA synthetase short chain family member 3)
- ADAM28 (ADAM metallopeptidase domain 28)
- CEP57L1 (centrosomal protein 57 like 1)
- DNAJC21 (DnaJ heat shock protein family (Hsp40) member C21)
- ERBIN (erbb2 interacting protein)
- ETNK1 (ethanolamine kinase 1)
- JMJD1C (jumonji domain containing 1C)
- KIAA1210 (KIAA1210)
- MAP1B (microtubule associated protein 1B)
- MC2R (melanocortin 2 receptor)
- MTAP (methylthioadenosine phosphorylase)
- NLGN4X (neuroligin 4 X-linked)
- NOL11 (nucleolar protein 11)
- PIGM (phosphatidylinositol glycan anchor biosynthesis class M)
- PPIC (peptidylprolyl isomerase C)
- RNF111 (ring finger protein 111)
- STAMBPL1 (STAM binding protein like 1)
- TOR1AIP1 (torsin 1A interacting protein 1)
- ZNF138 (zinc finger protein 138)

Weak evidence from PAR-CLIP, PMID 22100165 (1):
- ZNF704 (zinc finger protein 704)

Weak evidence from PAR-CLIP, PMID 23446348 (12):
- PNRC2 (proline rich nuclear receptor coactivator 2)
- DOCK4 (dedicator of cytokinesis 4)
- HS2ST1 (heparan sulfate 2-O-sulfotransferase 1)
- SSR1 (signal sequence receptor subunit 1)
- ZNF208 (zinc finger protein 208)
- ZNF257 (zinc finger protein 257)
- VCAM1 (vascular cell adhesion molecule 1)
- ZNF268 (zinc finger protein 268)
- VAV3 (vav guanine nucleotide exchange factor 3)
- ZNF578 (zinc finger protein 578)
- ZNF701 (zinc finger protein 701)
- DSTN (destrin, actin depolymerizing factor)

Weak evidence from PAR-CLIP, PMID 23592263 (21):
- ATXN7L3B (ataxin 7 like 3B)
- KLF10 (KLF transcription factor 10)
- C8orf58 (chromosome 8 open reading frame 58)
- SERINC3 (serine incorporator 3)
- CNN2 (calponin 2)
- MCFD2 (multiple coagulation factor deficiency 2, ER cargo receptor complex subunit)
- SDHD (succinate dehydrogenase complex subunit D)
- TMEM170A (transmembrane protein 170A)
- STS (steroid sulfatase)
- ZNF426 (zinc finger protein 426)
- NACC1 (nucleus accumbens associated 1)
- STARD7 (StAR related lipid transfer domain containing 7)
- ZNF275 (zinc finger protein 275)
- TNPO1 (transportin 1)
- TMED7 (transmembrane p24 trafficking protein 7)
- PDIA6 (protein disulfide isomerase family A member 6)
- HMGB2 (high mobility group box 2)
- MGAT5 (alpha-1,6-mannosylglycoprotein 6-beta-N-acetylglucosaminyltransferase)
- HMGCS1 (3-hydroxy-3-methylglutaryl-CoA synthase 1)
- NUFIP2 (nuclear FMR1 interacting protein 2)
- SPTY2D1 (SPT2 chromatin protein domain containing 1)

Weak evidence from PAR-CLIP, PMID 24398324 (9):
- ZNF669 (zinc finger protein 669)
- ZNF485 (zinc finger protein 485)
- UQCRFS1 (ubiquinol-cytochrome c reductase, Rieske iron-sulfur polypeptide 1)
- TNRC6A (trinucleotide repeat containing adaptor 6A)
- RPRD2 (regulation of nuclear pre-mRNA domain containing 2)
- POM121C (POM121 transmembrane nucleoporin C)
- ZNF281 (zinc finger protein 281)
- DCP2 (decapping mRNA 2)
- CNOT6 (CCR4-NOT transcription complex subunit 6)

Weak evidence from PAR-CLIP, PMID 26701625 (2):
GNAI3, GRK2

Weak evidence from PAR-CLIP, PMID 27292025 (4):
DYNLL2, TXNIP, FSD1L, GTF3C4

microRNA: hsa-miR-130a-5p
